Relations of Homo sapiens ALDH5A1 in Recon X, through Pathway Commons
The pairs below are inferred automatically from reactions and complexes. Any citations are for those, not for the pair itself.

ALDH5A1 catalyses a step that follows the step catalysed by ACOT8 [PMID 179827, 4276999, 9305892, 11945275]; ACSS1 [PMID 4276999, 7061426, 7150652, 8717435, 11945275, 16906315]; ACSS2 [PMID 4276999, 7061426, 7150652, 8717435, 11945275, 16906315]; ACSS3 [PMID 4276999, 7061426, 7150652, 8717435, 11945275, 16906315]; CMPK1 [PMID 4276999, 10462544, 11912132, 11945275]; FBP2 [PMID 4276999, 9678974, 11945275]; GNPDA1 [PMID 4276999, 9714720, 11945275]; GNPDA2 [PMID 4276999, 9714720, 11945275]; GPI [PMID 2241164, 4276999, 8530082, 11945275, 19064002]; HK1 [PMID 4276999, 11945275]; HK2 [PMID 4276999, 11945275]; HK3 [PMID 4276999, 11945275]; HKDC1 [PMID 4276999, 11945275]; MPI [PMID 4276999, 11945275]; NME1 [PMID 4276999, 11945275]; NME2 [PMID 4276999, 11945275]; NME3 [PMID 4276999, 11945275]; NME6 [PMID 4276999, 11945275]; PFKFB1 [PMID 4276999, 11945275]; PFKFB2 [PMID 4276999, 11945275]; PFKFB3 [PMID 4276999, 11945275]; PFKFB4 [PMID 4276999, 11945275]; SI [PMID 4276999, 11945275]; TALDO1 [PMID 4276999, 11945275]; TKT [PMID 4276999, 11945275].
ALDH5A1 catalyses a step that follows the step catalysed by TKTL2 [PMID 4276999, 11945275]; UGP2 [PMID 4276999, 9119383, 11945275].
ALDH5A1 catalyses a step that precedes the step catalysed by ALDOB [PMID 4276999, 6765112, 11945275, 12626877]; ALDOC [PMID 4276999, 6765112, 11945275, 12626877]; CMPK1 [PMID 4276999, 10462544, 11912132, 11945275]; FBP2 [PMID 4276999, 9678974, 11945275]; LDHA [PMID 2296157, 6487654, 9927705, 15987839]; NME1 [PMID 4276999, 11945275]; NME2 [PMID 4276999, 11945275]; NME3 [PMID 4276999, 11945275]; NME6 [PMID 4276999, 11945275]; RRM1 [PMID 4276999, 11945275, 14729598]; RRM2 [PMID 4276999, 11945275, 14729598]; SI [PMID 4276999, 11945275].
ALDH5A1 controls consumption of (R)-lactaldehyde [PMID 2296157, 6487654, 15987839]; (S)-lactaldehyde [PMID 2296157, 6487654, 15987839]; D-fructose 6-phosphate(2-) [PMID 4276999, 11945275]; UTP(4-) [PMID 4276999, 11945275]; glycolaldehyde [PMID 9038835, 11434452].
ALDH5A1 controls production of (R)-lactate [PMID 2296157, 6487654, 15987839]; (S)-lactate [PMID 2296157, 6487654, 15987839]; UDP(3-) [PMID 4276999, 11945275]; glycolate [PMID 9038835, 11434452]; keto-D-fructose 1,6-bisphosphate [PMID 4276999, 11945275].